Curated chemical-gene interactions, Comparative Toxicogenomics Database
Organism: Mus musculus

The compound results in decreased activity of protein:
- Ido1 (PMID 31112568)

The compound results in decreased expression of protein:
- Ido1 (PMID 39547317)

Interactions in context:
- the compound inhibits the reaction [aristolochic acid I results in increased expression of ACTA2 mRNA] (PMID 39547317)
- the compound inhibits the reaction [aristolochic acid I results in increased expression of ACTA2 protein] (PMID 39547317)
- the compound inhibits the reaction [aristolochic acid I results in increased expression of BAX protein] (PMID 39547317)
- the compound inhibits the reaction [aristolochic acid I results in decreased expression of BCL2 protein] (PMID 39547317)
- the compound inhibits the reaction [aristolochic acid I results in increased cleavage of CASP3 protein] (PMID 39547317)
- the compound inhibits the reaction [aristolochic acid I results in increased expression of COL1A1 mRNA] (PMID 39547317)
- the compound inhibits the reaction [aristolochic acid I results in increased expression of COL1A2 protein] (PMID 39547317)
- the compound inhibits the reaction [aristolochic acid I results in increased expression of FN1 mRNA] (PMID 39547317)
- the compound inhibits the reaction [aristolochic acid I results in increased expression of FN1 protein] (PMID 39547317)
- the compound inhibits the reaction [aristolochic acid I results in increased expression of IDO1 protein] (PMID 39547317)

Effects on cell and tissue processes:
- the compound inhibits the reaction [aristolochic acid I results in increased apoptotic process], in Kidney Tubules, Proximal, Cell Line (PMID 39547317)
- the compound inhibits the reaction [aristolochic acid I results in decreased cellular metabolic process], in Kidney Tubules, Proximal, Cell Line (PMID 39547317)
- the compound inhibits the reaction [aristolochic acid I results in increased collagen fibril organization], in Kidney (PMID 39547317)
- the compound inhibits the reaction [[aristolochic acid I results in increased creatinine metabolic process] which results in increased abundance of Creatinine], in Serum (PMID 39547317)
- the compound inhibits the reaction [aristolochic acid I results in increased leukocyte migration involved in inflammatory response], in Kidney (PMID 39547317)
- the compound inhibits the reaction [IFNG protein results in increased negative regulation of cell population proliferation], in T-Lymphocytes (PMID 32822738)

Compound: epacadostat (MeSH C000613752)
